Possible Homo sapiens genes, matched automatically to the figure's text: LYST, CHRDL1

Caption: The flavonoid biosynthetic pathway in R. molle
Paper: De novo transcriptome sequencing of Rhododendron molle and identification of genes involved in the biosynthesis of secondary metabolites. Guo-Lin Zhou, et al. BMC Plant Biol. 2020;20:414. PMC7487690, Fig. 11
Pathway figure: Flavonoid biosynthetic pathway in R
